Pathway figure: Reaction pathway for ZnO-catalyzed GBB reaction
Paper: Recent advances on the transition-metal-catalyzed synthesis of imidazopyridines: an updated coverage. Gagandeep Kour Reen, et al. Beilstein J Org Chem. 2019;15:1612-1704. PMC6664406, Scheme 96
Possible Homo sapiens genes, matched automatically to the figure's text: NPS
